Diagram showing effects of 4-HNE on Keap1- and GSK3Beta-mediated Nrf2 degradation
Brain ischemic preconditioning protects against ischemic injury and preserves the blood-brain barrier via oxidative signaling and Nrf2 activation. Tuo Yang, et al. Redox Biol. 2018 Jul;17:323-337. PMC6007054, F8

Diagram showing effects of 4-HNE on Keap1- and GSK3β-mediated Nrf2 degradation. (A) Diagram showing the effects of 4-HNE on the “conforming cycle” in Keap1-mediated Nrf2 degradation. Left panel: under normal conditions, Keap1 binds to Nrf2 and guides it to the proteasome. At the proteasome, Keap1 is disassociated from Nrf2 and is recycled to bind newly synthesized Nrf2. Right panel: we discovered that 4-HNE interrupts both Keap1-Nrf2 binding and their disassociation, leading to a decrease in both Nrf2 degradation and Keap1 recycling; the latter then results in accumulation of newly synthesized Nrf2 which binds EpRE. We also showed that the inhibitory effect of 4-HNE on Keap1-Nrf2 binding is dependent on C288. (B) Diagram showing the effects of 4-HNE on GSK3β-mediated Nrf2 degradation via both direct and indirect pathways. In the indirect pathway, both 4-HNE and 4-HHE decrease PTEN activity, which further induces Akt phosphorylation and activation. Activated p-Akt inactivates GSK3β by phosphorylating S9 of GSK3β. We also discovered the direct pathway, in which 4-HNE directly inactivates GSK3β by adducting the C199 residue.

Candidate Homo sapiens genes, from OCR of the figure and alias matching: KEAP1, GSK3B, PTEN
